MNXR162005: Phospholipid: diacylglycerol acyltransferase (16:0/16:1(9Z)/16:1(9Z))

Reaction: 1,2-Diacyl-sn-glycerol(16:0/16:1(9Z)) (MNXM1091511) + Phosphatidylethanolamine (dihexadec-9enoyl, n-C16:1) (MNXM739592) = Triacylglycerol (16:0/16:1(9Z)/16:1(9Z)) (MNXM1094177) + a 1-acyl-sn-glycero-3-phosphoethanolamine (n-C16:1) (MNXM6601)
Not balanced or not checked.
Compounds:
- 1,2-Diacyl-sn-glycerol(16:0/16:1(9Z)) (MNXM1091511; biggM:12dgr1601619Z)
- Phosphatidylethanolamine (dihexadec-9enoyl, n-C16:1) (MNXM739592; biggM:pe161), C37H70NO8P, charge 0, SMILES CCCCCCC=CCCCCCCCC(=O)OCC(COP(=O)([O-])OCC[NH3+])OC(=O)CCCCCCCC=CCCCCCC
- Triacylglycerol (16:0/16:1(9Z)/16:1(9Z)) (MNXM1094177; biggM:tag1601619Z1619Z)
- a 1-acyl-sn-glycero-3-phosphoethanolamine (n-C16:1) (MNXM6601; metacycM:CPD0-2151), C21H42NO7P, charge 0, SMILES CCCCCCCCC=CCCCCCC(=O)OC[C@@H](O)COP(=O)([O-])OCC[NH3+]

The same reaction in each source database:
- BiGG PLDAGAT_PALM_HDE_HDE_PE_11_c (Phospholipid: diacylglycerol acyltransferase (16:0/16:1(9Z)/16:1(9Z))): 1-Acyl-sn-glycero-3-phosphoethanolamine (n-C16:1) + Triacylglycerol (16:0/16:1(9Z)/16:1(9Z)) = Phosphatidylethanolamine (dihexadec-9enoyl, n-C16:1) + 1,2-Diacyl-sn-glycerol(16:0/16:1(9Z))
